CYP4F3
Class: enzyme
Family: CYP4 family
Genes: human CYP4F3

Ligands:
- HET0016 (inhibitor, inhibition; pIC50 7.0; human; PMID 29976573)